Organism: Homo sapiens

Components:
1. IL1A processed chain (Interleukin-1 alpha, UniProt P01583-PRO_0000015266)
2. IL1R1 processed chain (Interleukin-1 receptor type 1, UniProt P14778-PRO_0000015435)
3. IL1RAP (Interleukin-1 receptor accessory protein, UniProt Q9NPH3)

PDB structures: 2ILA, 2KKI
Evidence: biological system reconstruction evidence based on inference from background scientific knowledge used in manual assertion (ECO:0005547)
References: PMID 33391283, PMID 27264686, PMID 23847621, PMID 26656658, PMID 29247991, PMID 33482337

Complex: Interleukin-1 alpha-membrane-bound receptor type 1 complex
Complex Portal accession: CPX-9173
Also called: IL1A-mIL1R1-IL1RAP complex; IL1A-IL1R1-IL1R3 complex; IL1A-IL1R1-IL1RAcP complex; IL1A-IL1RT1-IL1AP complex; IL1A-IL1Ralpha-IL1AP complex; IL1F1-IL1R1-IL1AP complex

Complex formed on the binding of a pre-bound mature form of interleukin-1 alpha (IL1A) and a membrane-bound form of its receptor, interleukin-1R1 (IL1R1) to its coreceptor, interleukin-1 receptor accessory protein (IL1RAP). Recruitment of IL1RAP completes complex assembly and initiates activation of the NFKB signalling pathway. A member of the IL1 family of cytokines, IL1A is closely related to interleukin-1 beta (IL1B, P01584) carrying out similar biological functions by binding to their shared receptor complex. Although both IL1A and IL1B function via the same IL1R1 to drive an inflammatory response, IL1A acts as an alarmin which regulates local inflammation while IL1B acts as a master regulator of systemic inflammation. IL1A is synthesized as a precursor protein which is processed by calpain II (P17655) to produce a more active, mature form. IL1A activity is regulated by two forms of the IL1R1: a membrane-bound form (mIL1R1, this complex) and a soluble form (sIL1R1) created through proteolytic release of the ectodomain (ECD) of mIL1R1 via matrix metalloproteases. The ECD in both forms is vital for ligand recognition and binding. Both forms of IL1A and IL1R1 are biologically active, mediating an inflammatory response through agonistic and antagonistic regulation of cytokine activity.

Properties: IL1A, the ligand component of this complex is a 12-stranded beta sheet structure arranged in 3 similar lobes around a central axis, with the loop between strands 4 and 5 thought to play a role in receptor binding. The receptor component of this complex, IL1R1 is an 80 kDa transmembrane protein constituted of an ECD containing three Ig-like domains (D1, D2 and D3). The three Ig-like subdomains in the extracellular region of IL1R1 wrap around the 12-stranded beta-trefoil of IL1A, forming a composite binding interface for the recruitment of IL1RAP. The cytoplasmic TIR (Toll/IL1-resistance) domain of IL1R1 then initiates signalling via recruitment of MYD88 (Q99836) and activation of the NFKB pathway. A linker between D2/D3 is thought to have restricted flexibility in mIL1R1, suggesting the two forms of the IL1R1 play different roles in cytokine recruitment and signalling.

Gene Ontology: positive regulation of MAPK cascade (GO:0043410); interleukin-1 receptor complex (GO:0045323); interleukin-1, type I, activating receptor activity (GO:0004909); positive regulation of canonical NF-kappaB signal transduction (GO:0043123); positive regulation of inflammatory response (GO:0050729); interleukin-1-mediated signaling pathway (GO:0070498)